Reaction: tetradecanoyl-CoA + NAD(P)H + O2 = NAD(P) + cis-tetradec-11-enoyl-CoA + 2 H2O
Not balanced or not checked.

The same reaction in each source database:
- ModelSEED: O2 + H+ + Myristoyl-CoA + NADH-P-OR-NOP = 2 H2O + (11Z)-Tetradecenoyl-CoA + NAD-P-OR-NOP

Names: n-tetradecanoyl-CoA,NADPH:O2 oxidoreductase [11-(Z) desaturating]; 1.14.99.32-RXN.c; myristoyl-CoA 11-(Z) desaturase; n-tetradecanoyl-CoA,NAD(P)H:O2 oxidoreductase [11-(Z) desaturating]
EC numbers: 1.14.99.32 (Transferred entry: 1.14.19.5)
Source identifiers: ModelSEED rxn17134
MetaNetX MNXR173943
